CYP2U1-AS1 (Homo sapiens): relations recorded in Comparative Toxicogenomics Database

CYP2U1-AS1 is affected by N-Nitrosopyrrolidine [PMID 32234424]; O-methyleugenol [PMID 32234424]; perfluorooctanoic acid [PMID 36326898].